pentabromodiphenyl ether (part 2 of 2)
Gadus morhua, Comparative Toxicogenomics Database, MeSH C086401

- [Hydrocarbons, Chlorinated co-treated with pentabromodiphenyl ether co-treated with perfluorooctane sulfonic acid] results in decreased expression of OGT.1 mRNA (PMID 37528559)
- [Hydrocarbons, Chlorinated co-treated with pentabromodiphenyl ether co-treated with perfluorooctane sulfonic acid] results in decreased expression of PDS5B mRNA (PMID 37528559)
- [Hydrocarbons, Chlorinated co-treated with pentabromodiphenyl ether co-treated with perfluorooctane sulfonic acid] results in increased expression of PDXP mRNA (PMID 37528559)
- [Hydrocarbons, Chlorinated co-treated with pentabromodiphenyl ether co-treated with perfluorooctane sulfonic acid] results in increased expression of PKD2 mRNA (PMID 37528559)
- [Petroleum analog co-treated with aroclor 1242 co-treated with Chlorodiphenyl (54% Chlorine) co-treated with aroclor 1260 co-treated with Polychlorinated Biphenyls co-treated with pentabromodiphenyl ether co-treated with perfluorooctane sulfonic acid] results in increased expression of PLA2G3 mRNA (PMID 23266412)
- [Petroleum analog co-treated with aroclor 1242 co-treated with Chlorodiphenyl (54% Chlorine) co-treated with aroclor 1260 co-treated with Polychlorinated Biphenyls co-treated with pentabromodiphenyl ether co-treated with perfluorooctane sulfonic acid] results in decreased expression of PLA2G4C mRNA (PMID 23266412)
- [Hydrocarbons, Chlorinated co-treated with pentabromodiphenyl ether co-treated with perfluorooctane sulfonic acid] results in increased expression of PM20D1.2 mRNA (PMID 37528559)
- [Hydrocarbons, Chlorinated co-treated with pentabromodiphenyl ether co-treated with perfluorooctane sulfonic acid] results in decreased expression of PNISR mRNA (PMID 37528559)
- [Hydrocarbons, Chlorinated co-treated with pentabromodiphenyl ether co-treated with perfluorooctane sulfonic acid] results in decreased expression of PNN mRNA (PMID 37528559)
- [Petroleum analog co-treated with aroclor 1242 co-treated with Chlorodiphenyl (54% Chlorine) co-treated with aroclor 1260 co-treated with Polychlorinated Biphenyls co-treated with pentabromodiphenyl ether co-treated with perfluorooctane sulfonic acid] results in decreased expression of PNPLA2 mRNA (PMID 23266412)
- [Hydrocarbons, Chlorinated co-treated with pentabromodiphenyl ether co-treated with perfluorooctane sulfonic acid] results in increased expression of POFUT2 mRNA (PMID 37528559)
- [Petroleum analog co-treated with aroclor 1242 co-treated with Chlorodiphenyl (54% Chlorine) co-treated with aroclor 1260 co-treated with Polychlorinated Biphenyls co-treated with pentabromodiphenyl ether co-treated with perfluorooctane sulfonic acid] results in decreased expression of PPARGC1B mRNA (PMID 23266412)
- [Hydrocarbons, Chlorinated co-treated with pentabromodiphenyl ether co-treated with perfluorooctane sulfonic acid] results in increased expression of PRMT1 mRNA (PMID 37528559)
- [Hydrocarbons, Chlorinated co-treated with pentabromodiphenyl ether co-treated with perfluorooctane sulfonic acid] results in decreased expression of PRPF39 mRNA (PMID 37528559)
- [Hydrocarbons, Chlorinated co-treated with pentabromodiphenyl ether co-treated with perfluorooctane sulfonic acid] results in increased expression of PTDSS1A mRNA (PMID 37528559)
- [Hydrocarbons, Chlorinated co-treated with pentabromodiphenyl ether co-treated with perfluorooctane sulfonic acid] results in decreased expression of RBM25A mRNA (PMID 37528559)
- [Hydrocarbons, Chlorinated co-treated with pentabromodiphenyl ether co-treated with perfluorooctane sulfonic acid] results in decreased expression of RBM25B mRNA (PMID 37528559)
- [Hydrocarbons, Chlorinated co-treated with pentabromodiphenyl ether co-treated with perfluorooctane sulfonic acid] results in decreased expression of RBM5 mRNA (PMID 37528559)
- [Hydrocarbons, Chlorinated co-treated with pentabromodiphenyl ether co-treated with perfluorooctane sulfonic acid] results in decreased expression of RCOR1 mRNA (PMID 37528559)
- [Hydrocarbons, Chlorinated co-treated with pentabromodiphenyl ether co-treated with perfluorooctane sulfonic acid] results in decreased expression of RECQL5 mRNA (PMID 37528559)
- [Hydrocarbons, Chlorinated co-treated with pentabromodiphenyl ether co-treated with perfluorooctane sulfonic acid] results in increased expression of RNF115A mRNA (PMID 37528559)
- [Hydrocarbons, Chlorinated co-treated with pentabromodiphenyl ether co-treated with perfluorooctane sulfonic acid] results in decreased expression of RNPC3 mRNA (PMID 37528559)
- [Hydrocarbons, Chlorinated co-treated with pentabromodiphenyl ether co-treated with perfluorooctane sulfonic acid] results in decreased expression of RPGRIP1 mRNA (PMID 37528559)
- [Hydrocarbons, Chlorinated co-treated with pentabromodiphenyl ether co-treated with perfluorooctane sulfonic acid] results in decreased expression of RSRC2 mRNA (PMID 37528559)
- [Hydrocarbons, Chlorinated co-treated with pentabromodiphenyl ether co-treated with perfluorooctane sulfonic acid] results in decreased expression of RTF1 mRNA (PMID 37528559)
- [Hydrocarbons, Chlorinated co-treated with pentabromodiphenyl ether co-treated with perfluorooctane sulfonic acid] results in decreased expression of SAP130A mRNA (PMID 37528559)
- [Hydrocarbons, Chlorinated co-treated with pentabromodiphenyl ether co-treated with perfluorooctane sulfonic acid] results in increased expression of SARAF mRNA (PMID 37528559)
- [Hydrocarbons, Chlorinated co-treated with pentabromodiphenyl ether co-treated with perfluorooctane sulfonic acid] results in increased expression of SCAMP3 mRNA (PMID 37528559)
- [Hydrocarbons, Chlorinated co-treated with pentabromodiphenyl ether co-treated with perfluorooctane sulfonic acid] results in increased expression of SCARB2C mRNA (PMID 37528559)
- [Hydrocarbons, Chlorinated co-treated with pentabromodiphenyl ether co-treated with perfluorooctane sulfonic acid] results in decreased expression of SCLT1 mRNA (PMID 37528559)
- [Hydrocarbons, Chlorinated co-treated with pentabromodiphenyl ether co-treated with perfluorooctane sulfonic acid] results in decreased expression of SF3B1 mRNA (PMID 37528559)
- [Hydrocarbons, Chlorinated co-treated with pentabromodiphenyl ether co-treated with perfluorooctane sulfonic acid] results in decreased expression of SFSWAP mRNA (PMID 37528559)
- [Petroleum analog co-treated with aroclor 1242 co-treated with Chlorodiphenyl (54% Chlorine) co-treated with aroclor 1260 co-treated with Polychlorinated Biphenyls co-treated with pentabromodiphenyl ether co-treated with perfluorooctane sulfonic acid] results in decreased expression of SGMS1 mRNA (PMID 23266412)
- [Hydrocarbons, Chlorinated co-treated with pentabromodiphenyl ether co-treated with perfluorooctane sulfonic acid] results in decreased expression of SGSM3 mRNA (PMID 37528559)
- [Hydrocarbons, Chlorinated co-treated with pentabromodiphenyl ether co-treated with perfluorooctane sulfonic acid] results in decreased expression of SIRT5 mRNA (PMID 37528559)
- [Hydrocarbons, Chlorinated co-treated with pentabromodiphenyl ether co-treated with perfluorooctane sulfonic acid] results in decreased expression of SKIC3 mRNA (PMID 37528559)
- [Hydrocarbons, Chlorinated co-treated with pentabromodiphenyl ether co-treated with perfluorooctane sulfonic acid] results in increased expression of SLC15A4 mRNA (PMID 37528559)
- [Hydrocarbons, Chlorinated co-treated with pentabromodiphenyl ether co-treated with perfluorooctane sulfonic acid] results in decreased expression of SLC1A1 mRNA (PMID 37528559)
- [Hydrocarbons, Chlorinated co-treated with pentabromodiphenyl ether co-treated with perfluorooctane sulfonic acid] results in increased expression of SLC37A2 mRNA (PMID 37528559)
- [Hydrocarbons, Chlorinated co-treated with pentabromodiphenyl ether co-treated with perfluorooctane sulfonic acid] results in decreased expression of SLC38A10 mRNA (PMID 37528559)
- [Hydrocarbons, Chlorinated co-treated with pentabromodiphenyl ether co-treated with perfluorooctane sulfonic acid] results in decreased expression of SMARCA4A mRNA (PMID 37528559)
- [Hydrocarbons, Chlorinated co-treated with pentabromodiphenyl ether co-treated with perfluorooctane sulfonic acid] results in increased expression of SMIM7 mRNA (PMID 37528559)
- [Hydrocarbons, Chlorinated co-treated with pentabromodiphenyl ether co-treated with perfluorooctane sulfonic acid] results in decreased expression of SPG11 mRNA (PMID 37528559)
- [Hydrocarbons, Chlorinated co-treated with pentabromodiphenyl ether co-treated with perfluorooctane sulfonic acid] results in increased expression of SPOPLA mRNA (PMID 37528559)
- [Hydrocarbons, Chlorinated co-treated with pentabromodiphenyl ether co-treated with perfluorooctane sulfonic acid] results in increased expression of SPRYD7B mRNA (PMID 37528559)
- [Hydrocarbons, Chlorinated co-treated with pentabromodiphenyl ether co-treated with perfluorooctane sulfonic acid] results in decreased expression of SRRT mRNA (PMID 37528559)
- [Hydrocarbons, Chlorinated co-treated with pentabromodiphenyl ether co-treated with perfluorooctane sulfonic acid] results in decreased expression of SRSF11 mRNA (PMID 37528559)
- [Hydrocarbons, Chlorinated co-treated with pentabromodiphenyl ether co-treated with perfluorooctane sulfonic acid] results in increased expression of STAT6 mRNA (PMID 37528559)
- [Hydrocarbons, Chlorinated co-treated with pentabromodiphenyl ether co-treated with perfluorooctane sulfonic acid] results in increased expression of STX16 mRNA (PMID 37528559)
- [Hydrocarbons, Chlorinated co-treated with pentabromodiphenyl ether co-treated with perfluorooctane sulfonic acid] results in increased expression of STX19 mRNA (PMID 37528559)
- [Hydrocarbons, Chlorinated co-treated with pentabromodiphenyl ether co-treated with perfluorooctane sulfonic acid] results in increased expression of SYPL2B mRNA (PMID 37528559)
- [Hydrocarbons, Chlorinated co-treated with pentabromodiphenyl ether co-treated with perfluorooctane sulfonic acid] results in decreased expression of TAF6L mRNA (PMID 37528559)
- [Hydrocarbons, Chlorinated co-treated with pentabromodiphenyl ether co-treated with perfluorooctane sulfonic acid] results in decreased expression of TBCK mRNA (PMID 37528559)
- [Hydrocarbons, Chlorinated co-treated with pentabromodiphenyl ether co-treated with perfluorooctane sulfonic acid] results in increased expression of TENM3 mRNA (PMID 37528559)
- [Hydrocarbons, Chlorinated co-treated with pentabromodiphenyl ether co-treated with perfluorooctane sulfonic acid] results in increased expression of TIMM17A mRNA (PMID 37528559)
- [Hydrocarbons, Chlorinated co-treated with pentabromodiphenyl ether co-treated with perfluorooctane sulfonic acid] results in increased expression of TIMM23A mRNA (PMID 37528559)
- [Hydrocarbons, Chlorinated co-treated with pentabromodiphenyl ether co-treated with perfluorooctane sulfonic acid] results in decreased expression of TK2 mRNA (PMID 37528559)
- [Hydrocarbons, Chlorinated co-treated with pentabromodiphenyl ether co-treated with perfluorooctane sulfonic acid] results in increased expression of TMED7 mRNA (PMID 37528559)
- [Hydrocarbons, Chlorinated co-treated with pentabromodiphenyl ether co-treated with perfluorooctane sulfonic acid] results in increased expression of TMEM110L mRNA (PMID 37528559)
- [Hydrocarbons, Chlorinated co-treated with pentabromodiphenyl ether co-treated with perfluorooctane sulfonic acid] results in increased expression of TMEM14A mRNA (PMID 37528559)
- [Hydrocarbons, Chlorinated co-treated with pentabromodiphenyl ether co-treated with perfluorooctane sulfonic acid] results in decreased expression of TRAPPC10 mRNA (PMID 37528559)
- [Hydrocarbons, Chlorinated co-treated with pentabromodiphenyl ether co-treated with perfluorooctane sulfonic acid] results in decreased expression of TRNAU1APB mRNA (PMID 37528559)
- [Hydrocarbons, Chlorinated co-treated with pentabromodiphenyl ether co-treated with perfluorooctane sulfonic acid] results in decreased expression of TTC17 mRNA (PMID 37528559)
- [Hydrocarbons, Chlorinated co-treated with pentabromodiphenyl ether co-treated with perfluorooctane sulfonic acid] results in increased expression of TUSC2B mRNA (PMID 37528559)
- [Hydrocarbons, Chlorinated co-treated with pentabromodiphenyl ether co-treated with perfluorooctane sulfonic acid] results in decreased expression of TXNDC5 mRNA (PMID 37528559)
- [Hydrocarbons, Chlorinated co-treated with pentabromodiphenyl ether co-treated with perfluorooctane sulfonic acid] results in decreased expression of U2SURP mRNA (PMID 37528559)
- [Hydrocarbons, Chlorinated co-treated with pentabromodiphenyl ether co-treated with perfluorooctane sulfonic acid] results in decreased expression of UBAP2A mRNA (PMID 37528559)
- [Hydrocarbons, Chlorinated co-treated with pentabromodiphenyl ether co-treated with perfluorooctane sulfonic acid] results in decreased expression of UBE4B mRNA (PMID 37528559)
- [Hydrocarbons, Chlorinated co-treated with pentabromodiphenyl ether co-treated with perfluorooctane sulfonic acid] results in increased expression of UBL4A mRNA (PMID 37528559)
- [Hydrocarbons, Chlorinated co-treated with pentabromodiphenyl ether co-treated with perfluorooctane sulfonic acid] results in decreased expression of VPS16 mRNA (PMID 37528559)
- [Hydrocarbons, Chlorinated co-treated with pentabromodiphenyl ether co-treated with perfluorooctane sulfonic acid] results in decreased expression of WDR18 mRNA (PMID 37528559)
- [Hydrocarbons, Chlorinated co-treated with pentabromodiphenyl ether co-treated with perfluorooctane sulfonic acid] results in increased expression of WLS mRNA (PMID 37528559)
- [Hydrocarbons, Chlorinated co-treated with pentabromodiphenyl ether co-treated with perfluorooctane sulfonic acid] results in decreased expression of XPNPEP2 mRNA (PMID 37528559)
- [Hydrocarbons, Chlorinated co-treated with pentabromodiphenyl ether co-treated with perfluorooctane sulfonic acid] results in decreased expression of XRCC1 mRNA (PMID 37528559)
- [Hydrocarbons, Chlorinated co-treated with pentabromodiphenyl ether co-treated with perfluorooctane sulfonic acid] results in decreased expression of YLPM1 mRNA (PMID 37528559)
- [Hydrocarbons, Chlorinated co-treated with pentabromodiphenyl ether co-treated with perfluorooctane sulfonic acid] results in decreased expression of ZC3H14 mRNA (PMID 37528559)
- [Hydrocarbons, Chlorinated co-treated with pentabromodiphenyl ether co-treated with perfluorooctane sulfonic acid] results in increased expression of ZFYVE27 mRNA (PMID 37528559)
- [Hydrocarbons, Chlorinated co-treated with pentabromodiphenyl ether co-treated with perfluorooctane sulfonic acid] results in decreased expression of ZNF341 mRNA (PMID 37528559)
- [Hydrocarbons, Chlorinated co-treated with pentabromodiphenyl ether co-treated with perfluorooctane sulfonic acid] results in decreased expression of ZNF598 mRNA (PMID 37528559)
- [Hydrocarbons, Chlorinated co-treated with pentabromodiphenyl ether co-treated with perfluorooctane sulfonic acid] results in decreased expression of ZRANB2 mRNA (PMID 37528559)
